Fatty acid biosynthesis in Nitrosomonas eutropha (strain DSM 101675 / C91 / Nm57)

Class: Lipid metabolism

Member: Beta-ketoacyl-[acyl-carrier-protein] synthase III, gene fabH (Neut_0470), UniProt Q0AIS4, EC 2.3.1.180
  malonyl-[ACP] + acetyl-CoA + H(+) = 3-oxobutanoyl-[ACP] + CO2 + CoA [RHEA:12080]
  Location: Cytoplasm
  Function: Catalyzes the condensation reaction of fatty acid synthesis by the addition to an acyl acceptor of two carbons from malonyl-ACP. Catalyzes the first condensation reaction which initiates fatty acid synthesis and may therefore play a role in governing the total rate of fatty acid production. Possesses both acetoacetyl-ACP synthase and acetyl transacylase activities. Its substrate specificity determines the biosynthesis of branched-chain and/or straight-chain of fatty acids.
  Evidence for the pathway: by sequence model
